Pathway: IMP biosynthesis via de novo pathway
Organism: Klebsiella pneumoniae subsp. pneumoniae (strain ATCC 700721 / MGH 78578)

Class: Purine metabolism

Sub-pathway: 5-amino-1-(5-phospho-D-ribosyl)imidazole from N(2)-formyl-N(1)-(5-phospho-D-ribosyl)glycinamide
Step 2 of 2: Phosphoribosylformylglycinamidine cyclo-ligase, gene purM (KPN78578_27730), UniProt A6TCB3, EC 6.3.3.1
  2-formamido-N(1)-(5-O-phospho-beta-D-ribosyl)acetamidine + ATP = 5-amino-1-(5-phospho-beta-D-ribosyl)imidazole + ADP + phosphate + H(+) [RHEA:23032]
  Location: Cytoplasm
  Evidence for the pathway: by sequence model

Sub-pathway: 5-amino-1-(5-phospho-D-ribosyl)imidazole-4-carboxamide from 5-amino-1-(5-phospho-D-ribosyl)imidazole-4-carboxylate
Step 1 of 2: Phosphoribosylaminoimidazole-succinocarboxamide synthase, gene purC (KPN78578_27590), UniProt A6TC99, EC 6.3.2.6
  5-amino-1-(5-phospho-D-ribosyl)imidazole-4-carboxylate + L-aspartate + ATP = (2S)-2-[5-amino-1-(5-phospho-beta-D-ribosyl)imidazole-4-carboxamido]succinate + ADP + phosphate + 2 H(+) [RHEA:22628]
  Evidence for the pathway: by sequence model

Sub-pathway: 5-formamido-1-(5-phospho-D-ribosyl)imidazole-4-carboxamide from 5-amino-1-(5-phospho-D-ribosyl)imidazole-4-carboxamide (10-formyl THF route)
Step 1 of 1: Bifunctional purine biosynthesis protein PurH, gene purH (KPN78578_43230), UniProt A6TGR3, EC 2.1.2.3, 3.5.4.10
  (6R)-10-formyltetrahydrofolate + 5-amino-1-(5-phospho-beta-D-ribosyl)imidazole-4-carboxamide = 5-formamido-1-(5-phospho-D-ribosyl)imidazole-4-carboxamide + (6S)-5,6,7,8-tetrahydrofolate [RHEA:22192]
  IMP + H2O = 5-formamido-1-(5-phospho-D-ribosyl)imidazole-4-carboxamide [RHEA:18445]
  Evidence for the pathway: by sequence model

Sub-pathway: IMP from 5-formamido-1-(5-phospho-D-ribosyl)imidazole-4-carboxamide
Step 1 of 1: Bifunctional purine biosynthesis protein PurH, gene purH (KPN78578_43230), UniProt A6TGR3, EC 2.1.2.3, 3.5.4.10
  (6R)-10-formyltetrahydrofolate + 5-amino-1-(5-phospho-beta-D-ribosyl)imidazole-4-carboxamide = 5-formamido-1-(5-phospho-D-ribosyl)imidazole-4-carboxamide + (6S)-5,6,7,8-tetrahydrofolate [RHEA:22192]
  IMP + H2O = 5-formamido-1-(5-phospho-D-ribosyl)imidazole-4-carboxamide [RHEA:18445]
  Evidence for the pathway: by sequence model
